Pld3 (MGI:MGI:1333782)
GO-CAM causal activity model. Organism: Mus musculus.

Annotated activities:
- Pld3 has D-type glycerophospholipase activity [PMID 9804947]
Other statements:
- Pld3 (located in membrane) [PMID 9804947]